Organism: Homo sapiens

Regulation collected from pathway and interaction resources:
1. E2F4 (Transcription factor E2F4) regulates transcription of [this gene product] [HTRIdb; PMID 17531812]

Intercellular roles and location: ecm, extracellular, secreted

Target: SAA4
Identifier: P35542
Protein name: Serum amyloid A-4 protein